Target: HOXB7
Organism: Homo sapiens
Identifier: P09629
Protein name: Homeobox protein Hox-B7

Regulation collected from pathway and interaction resources:
CSNK2A1 (Casein kinase II subunit alpha) inhibits HOXB7 [HPRD, PhosphoPoint, PhosphoSite, SIGNOR, iPTMnet, phosphoELM; PMID 11290787]
CSNK2A2 (Casein kinase II subunit alpha') acts on HOXB7 [HPRD, PhosphoPoint, PhosphoSite, phosphoELM; PMID 11290787]
USF1 (Upstream stimulatory factor 1) induces transcription of HOXB7 [ENCODE-proximal, ExTRI, HOCOMOCO, JASPAR, NTNU.Curated, RegNetwork, TRED, TRRUST, DoRothEA confidence A; PMID 12697323, 1677811]
AR (Androgen receptor) regulates transcription of HOXB7 [HTRIdb; PMID 20610535]
NFYA (Nuclear transcription factor Y subunit alpha) induces transcription of HOXB7 [TRRUST, DoRothEA confidence D; PMID 12697323]
NFYB (Nuclear transcription factor Y subunit beta) induces transcription of HOXB7 [TRRUST, DoRothEA confidence D; PMID 12697323]
NFYC (Nuclear transcription factor Y subunit gamma) induces transcription of HOXB7 [TRRUST, DoRothEA confidence D; PMID 12697323]
PBX1 (Pre-B-cell leukemia transcription factor 1) induces transcription of HOXB7 [Pavlidis2021; PMID 16862184]
SP1 (Transcription factor Sp1) induces transcription of HOXB7 [RegNetwork, TRED, TRRUST, DoRothEA confidence A; PMID 12697323]
SP3 (Transcription factor Sp3) induces transcription of HOXB7 [RegNetwork, TRED, TRRUST, DoRothEA confidence A; PMID 12697323]
YY1 (Transcriptional repressor protein YY1) induces transcription of HOXB7 [TRRUST, DoRothEA confidence D; PMID 12697323]
hsa-miR-196a-5p targets the mRNA of HOXB7 [miRTarBase; PMID 20480203]
hsa-miR-196b-5p targets the mRNA of HOXB7 [miRTarBase; PMID 23861821]
hsa-miR-204-5p targets the mRNA of HOXB7 [miRecords; PMID 20369013]
Phosphorylation at Ser132 by CSNK2A1 [PhosphoSite]
Phosphorylation at Ser133 by CSNK2A1 [HPRD, KEA, PhosphoSite, SIGNOR, phosphoELM; PMID 11290787]; CSNK2A2 [HPRD, KEA, PhosphoSite, phosphoELM; PMID 11290787]
Phosphorylation at Thr203 by CSNK2A1 [PhosphoSite]
Phosphorylation at Thr204 by CSNK2A1 [HPRD, KEA, PhosphoSite, SIGNOR, phosphoELM; PMID 11290787]; CSNK2A2 [HPRD, KEA, PhosphoSite, phosphoELM; PMID 11290787]
Binding partners, no direction known: CLK3 [HuRI, IntAct; PMID 25416956, 32296183]; CREBBP [HINT, HPRD; PMID 10435624, 11585930]; PBX1 [InnateDB, Lit-BM-17, SPIKE; PMID 7729685]; XRCC5 [IntAct, SPIKE; PMID 17308091]

Intercellular roles and location: intracellular